Pathway: L-threonine biosynthesis
Organism: Burkholderia pseudomallei (strain 1106a)

Class: Amino-acid biosynthesis

Sub-pathway: L-threonine from L-aspartate
Step 4 of 5: Homoserine kinase, gene thrB (BURPS1106A_A2419), UniProt A3P7Z0, EC 2.7.1.39
  L-homoserine + ATP = O-phospho-L-homoserine + ADP + H(+) [RHEA:13985]
  Evidence for the pathway: by sequence model
